Drug: Acecainide hydrochloride (USAN)
KEGG drug D02746

Properties:
- Formula: C15H23N3O2. HCl
- Exact mass: 313.1557
- Mol weight: 313.82

Efficacy:
- Antiarrhythmic, Cardiac depressant

Class:
- Cardiovascular agent
- DG01653  Antiarrhythmics
- DG01648  Class III antiarrhythmic agent

Classification:
- Drug groups > Cardiovascular agent > DG01653  Antiarrhythmics > DG01648  Class III antiarrhythmic agent

Cross-references:
- CAS: 34118-92-8
- PubChem: 17396907
- LigandBox: D02746
- NIKKAJI: J244.587E
